# Lactic Acidemia (SMP0000313, PW000114)

Organism: Homo sapiens
Category: Metabolite Pathway / Disease

## Summary
Increased lactic acid concentrations in urine or serum can be a result of many metabolic disorders but also of other origin (infections, etc.). Respiratory chain defects account for most of the metabolic causes of lactic acid accumulation. Often alanine is also high. A urine spectrum indicating an increased lactic acid and alanine concentration is shown.

## Steps
1. Oxoglutaric acid + L-Alanine <=> Pyruvic acid + L-Glutamic acid; enzyme: Alanine aminotransferase 1 (GPT); EC 2.6.1.2; in Cytosol
2. Transport: Pyruvic acid [Cytosol] => Pyruvic acid [Mitochondrial Matrix]; transporter: Mitochondrial pyruvate carrier 1 (MPC1)
3. Pyruvic acid + Adenosine triphosphate + Hydrogen carbonate => Oxalacetic acid + Phosphate + Adenosine diphosphate; enzyme: Pyruvate carboxylase, mitochondrial (PC); EC 6.4.1.1; in Mitochondrial Matrix
4. Adenosine triphosphate + L-Alanine + tRNA(Ala) => Adenosine monophosphate + Pyrophosphate + L-Alanyl-tRNA(Ala); enzyme: Alanine--tRNA ligase, mitochondrial (AARS2); EC 6.1.1.7; in Mitochondrial Matrix
5. Glyoxylic acid + L-Alanine <=> Glycine + Pyruvic acid; enzyme: Serine--pyruvate aminotransferase (AGXT); in Mitochondrial Matrix

## Linked pathways
Citric Acid Cycle (SMP0000057) via Oxalacetic acid; Selenoamino Acid Metabolism (SMP0000029) via L-Alanine

## Proteins
Mitochondrial pyruvate carrier 1 (MPC1, Q9Y5U8); Serine--pyruvate aminotransferase (AGXT, P21549); Alanine--tRNA ligase, mitochondrial (AARS2, Q5JTZ9); Pyruvate carboxylase, mitochondrial (PC, P11498); Alanine aminotransferase 1 (GPT, P24298)

## Metabolites
Adenosine diphosphate; Adenosine monophosphate; Adenosine triphosphate; Glycine; Glyoxylic acid; Hydrogen carbonate; L-Alanine; L-Glutamic acid; Oxalacetic acid; Oxoglutaric acid; Phosphate; Pyrophosphate; Pyruvic acid

## References
PMID 3139934, PMID 5110887, PMID 7853374, PMID 15138885, PMID 2737678, PMID 1301207, PMID 9686362, PMID 16854608, PMID 961915, PMID 888947, PMID 1249058, PMID 1249059, PMID 7654687, PMID 14702039